PGAP1, post-GPI attachment to proteins 1 (Homo sapiens)

Lipid-related gene in the LIPID MAPS Proteome Database (LMP006714). Gene ID 80055. UniProt Q75T13.

Synonyms: Bst1; ISPD3024; MRT42; SPG67
Map Location: 2q33.1
EC Number: 3.1.-.-
Summary: PGAP1 catalyzes the inositol deacylation of glycosylphosphatidylinositol (GPI) at an early step in GPI biosynthesis. Inositol deacylation is essential for the generation of mature GPI capable of attachment to proteins (Tanaka et al., 2004 [PubMed 14734546]).[supplied by OMIM, Mar 2008]
Disease: Mental retardation, autosomal recessive 42 (MRT42) [MIM
Function: Involved in inositol deacylation of GPI-anchored proteins. GPI inositol deacylation may important for efficient transport of GPI-anchored proteins from the endoplasmic reticulum to the Golgi (By similarity).
Similarity: Belongs to the GPI inositol-deacylase family.
Subcellular Location: Endoplasmic reticulum membrane {ECO
KEGG pathways: Glycosylphosphatidylinositol(GPI)-anchor biosynthesis; Metabolic pathways
Reactome pathways: Attachment of GPI anchor to uPAR
GO function: nuclease activity (ISS); phosphoric ester hydrolase activity (ISS)
GO process: anterior/posterior axis specification (IEA); attachment of GPI anchor to protein (TAS); cellular protein metabolic process (TAS); C-terminal protein lipidation (TAS); embryonic pattern specification (IEA); forebrain regionalization (IEA); head development (IEA); intracellular protein transport (IEA); myo-inositol transport (ISS); post-translational protein modification (TAS); sensory perception of sound (IEA)
GO component: endoplasmic reticulum (ISS); endoplasmic reticulum membrane (TAS); integral component of membrane (IEA)
Domains: Alpha/Beta hydrolase fold; GPI inositol-deacylase PGAP1-like